Regulon: GTR1 regulon
Species: Saccharomyces cerevisiae S288c
Database: YEASTRACT+
Systematic name: YML121W
Product: Rag GTPase GTR1
Targets: 1963 genes: 0 with DNA binding evidence, 1963 with expression evidence, 0 with both
Sign: positive means that the factor raises the gene's expression

RNA-seq analysis - WT vs TF Deletion (indirect evidence; Ponomarova 2017, PMID 28964698). Strain S90. Condition: Second acidic phase (day 21): Giant colonies grown on GM solid agar (1% yeast extract, 3% glycerol, 2% agar, 30 mM CaCl2) at room temperature; colonies harvested at day 21, corresponding to the second acidic phase. Genes negatively regulated (1016):
YAL065C, NHP6B, YBR096W, YMC2, YSA1, LYS2, TPS1, OPY1, AGP2, YBR137W, ATG42, ADH5, RTC2, YSW1, ICS2, YSY6, ARL1, SWD3, EHT1, YPC1, DER1, COS111, LDH1, YBR209W, ERV15,
SDS24, PDB1, OM14, DAD3, ARC40, THI2, DUT1, SRB6, TRS20, RIB5, SHG1, MIC12, MRPL37, SDH8, DPB3, MAL33, MAL31, GEX1, MIC10, KAR4, SPS22, LSB5, MXR2, FUS1, AGP1,
KCC4, LEU2, YCL001W-A, YCL001W-B, MRPL32, CIT2, PGK1, MAK31, HSP30, RIM1, TAH1, ERS1, FUB1, PTC6, FIG2, YCR090C, ADH7, SOR2, HXT15, THI13, AAD4, GUD1, OST4, HO, DTD1,
SHR3, MGT1, ASF2, RPL41A, GLT1, UGA3, CMR1, CRD1, ARF2, RPL41B, STF1, HNT1, EXP1, TMA17, PHO2, RAM1, YDL085C-A, MDH3, YET3, COX9, IDP1, STP4, GPD1, GPM2, ERP3,
YDL009C, APC11, ATP16, NHP10, TRP1, GAL3, YDR010C, PSF1, DAD1, ATG31, MIX14, LYS14, DET1, AIM7, SNF11, TPS2, RAD55, SHU2, TFB5, SSS1, GIS1, GRX3, TVP15, RUB1, KGD2,
CPR1, TAF10, SDH4, CSN9, SPC19, YDR209C, AHA1, HTB1, HTA1, COX20, YDR248C, CHL4, HSP78, PMP3, MTH1, MGP12, INM2, ATP5, HNT2, GIC2, IPK1, MCM21, DAD4, TIM11, SKP1,
HXT3, TRP4, CNL1, GGA1, SEM1, FRQ1, ATP17, LSM6, YRA1, COI1, NKP1, URH1, DIT1, STE14, DYN2, PPM1, PPZ2, RPS17B, GUK1, MFA1, SDC1, SPG3, PSP1, SDH7, EMI1,
EMI2, GRH1, FPR2, SNA2, QCR7, IRC4, YEL073C, DLD3, YEL067C, HPA3, SOM1, VMA8, FRD1, IES6, YEF1, UTR4, YEL025C, RIP1, TIM9, GLC3, GCN4, GIM4, FMP52, NTF2, BIM1,
SPC25, GPA2, PRO3, CHO1, CHZ1, YER034W, ERG28, SPO73, PIC2, HMF1, PET117, RGI1, TDA2, YOS1, SER3, SBH1, UBP9, SWI4, RPL23B, YER121W, YER138W-A, BUR6, ADK2, BMH1, PDA1,
YFL067W, DDI3, SNO3, SNZ3, THI5, AQY3, FMP32, CAF16, STE2, LPD1, SMX2, GNA1, MDJ1, YFL015C, SEC4, YPI1, MIC19, DCV1, AIP5, IGD1, YFR018C, PES4, HIS2, ECO1, RPL29,
YFR035C, KGD4, HXK1, COS12, YGL262W, YPS5, YGL258W-A, HXK2, HFM1, RMR1, PDE1, HAP2, SAP4, VID30, MTC3, BOL2, MIG2, SIP2, YGL204C, EMP24, YIP4, COX13, COX4, YRB30, YIP5,
RCK1, ARI1, AMS1, RRT6, YGL118C, MLC1, RPL28, TOS8, SPC105, MIY3, KXD1, PYC1, DUO1, PKP2, PRM8, ALG13, MIG1, YGL034C, HOP2, AGA2, PMC1, COG7, RPN14, ERG26, STF2,
NMA2, VMA7, RPS25A, IMO32, GSC2, YGR050C, MCO32, SPR3, SPT4, YGR067C, ROM1, VMA21, SHY1, MEP1, YGR130C, YGR153W, RTS3, CBP4, OKP1, RNR4, QCR9, BUB1, TDH3, XKS1, YCH1,
TDA10, MVB12, CIR1, BNS1, YHB1, PEX21, MPC3, CPD1, FOL2, RTT102, BIO2, IMA1, MAL11, VMR1, SBP1, GOS1, WSC4, SNF6, SPO11, AIM17, QCR10, TIM10, RPL27A, YSC84, ARG4,
PIH1, VMA10, SRB2, DOG1, COX6, YHR054C, VMA22, HTD2, TRA1, ERP5, LSM12, SPO16, YAP1801, MPC2, SOL3, CDC23, CTR2, ROF1, STB5, YHR180W, GND1, SSP1, PFS1, YHR210C, YIL165C,
NIT1, GUT2, TPM2, KGD1, AYR1, RPI1, SDP1, HOS4, COX5B, PFK26, XBP1, SGA1, FMC1, AIM19, ARC15, PRM2, EMC5, IRR1, VID28, SNL1, BAR1, YIL014C-A, PDR11, EST3, URM1,
IST3, VLD1, YIR016W, DAL2, DCG1, DAL3, LYS1, YPS6, YIR042C, IMA4, HXT9, YJL218W, REE1, HXT8, RPL39, PFD1, RFA3, QCR8, TPK1, FMP33, INO1, ROQ1, YAK1, RPB4, ASF1,
RNR2, PRE3, SAG1, APL1, POL31, MHO1, CAL4, PEX39, LSM8, MDE1, RBH2, PET191, ANB1, CYC1, APS2, OPI3, MOG1, TMH11, STE18, EMC2, RPL43B, CPA2, YMR1, JHD2, ATP2,
TIM8, HOM6, YJR146W, PGU1, AAD10, THI11, HXT16, SOR1, MPH3, SRY1, STE6, ACP1, CNB1, PXA2, NNK1, YKL162C, KDX1, ELF1, GPM1, SDH1, SDH3, CMC1, SRP21, VPH2, RAD27,
HAP4, SLD2, APE1, YKL102C, MDH1, HOT13, YKL069W, YNK1, YET1, YKL063C, MSN4, BLI1, TOA2, TMA19, PRI2, AIM26, YKL033W-A, SKA1, ATP7, ARC19, SFT1, VPS51, SPC34, RPS21A, GLG1,
OAF3, GPT2, BET3, AIM29, YKR075C, MSA2, DAD2, UBP11, SIR1, GEX2, YLL053C, AQY2, COF1, LDB18, SDH2, FRA1, SSA2, EMC6, SSK1, LOT6, IZH3, SMF3, YLR036C, COX12, TRX1,
MLO50, EMA19, OSW2, XYL2, BOS1, SRL2, YLR112W, SRN2, TIS11, RKM5, GID11, PCD1, YLR152C, RNH203, ASP3-1, ASP3-2, ASP3-3, YLR159W, ASP3-4, YLR162W, SHH4, APS1, YLR177W, HMX1, TUB4,
COA4, ECM22, BNA5, ERF2, SYM1, HSP60, VPS63, TMA7, NEJ1, PDR8, RSO55, PUT7, RPS30A, COQ11, EXG1, HRI1, ACO1, ATG39, SPH1, NKP2, RPL38, YLR326W, TMA10, YLR345W, DIC1,
NIT3, TAL1, ARC18, RPS29A, COX8, BLS1, VPS36, DIF1, CAR2, LSM3, YLR456W, COX14, YML122C, NDI1, COQ5, CUE4, TSL1, RPM2, YML083C, ATP18, CFF1, HUG1, YML053C, PRM6, RCF1,
RPS18B, ERV25, YPT7, AIM34, ERG5, PEX9, CSI1, YMR027W, FAR8, EIS1, IMP2, ARG80, CSM3, STB2, AAC1, SEN15, ABF2, IRC21, SDD2, PDS5, ISF1, ADH3, YMR084W, YMR085W, PDL32,
YMR099C, SRT1, YMR103C, YPK2, HFD1, REC114, GID8, IMP1, CVM1, FPY1, HSC82, ICY1, INP1, YMR206W, ERG12, FUS2, TAF9, CUS1, YHM2, COA6, HOR7, MLO1, COX7, YMR262W, SCS7,
YKU70, TDA1, GOT1, HER2, LIP1, UBP15, GLC8, YMR315W, YMR321C, DDI2, SNO2, SNZ2, THI12, RFA2, ZIM17, BXI1, YPT11, CUS2, HCH1, PRM1, CAF120, GOR1, SEC2, ALP1, IST1,
POL2, ATX1, SIP3, SLA2, ATG2, CNM67, SSU72, RHO5, FMP41, GIM3, PGA2, ALF1, LSM7, MFA2, MPF1, YNL143C, FPR1, TEP1, LEU4, OCA1, YNL092W, RHO2, PMS1, TPM1, APJ1,
LAT1, GPI15, HHT2, HHF2, SPO1, SIS1, LST8, CIT1, ATO2, HUB1, SOL1, ARC35, MRPS12, AGA1, LYS9, BIO5, BIO3, YNR068C, BSC5, YNR071C, HXT17, AAD15, YOL160W, YOL159C-A, IMA2,
HPF1, DCP1, PEX11, PSF3, RIB4, MED7, GAS4, VPS68, MDH2, RRI2, PTH4, ZEO1, INO4, DUF1, MHF1, ATG19, ATP19, AIM39, DDR2, RRT8, MIM1, ESC8, HTZ1, RPB11, YSP3,
YOR019W, HSP10, STI1, TOM6, VHS3, YOR062C, CYT1, GYP1, CDC21, UFE1, RPS7A, YOR097C, OST2, YOR111W, TRS33, PFY1, CAT5, ORT1, YOR131C, SIA1, LSC1, PNS1, RPS28A, MPC54, SYC1,
DCI1, SER1, AIM41, MCT1, DSC3, NAT5, HNT3, RPN8, RBL2, TPO4, FSH3, HUA2, RDL1, YOR289W, MBF1, SPS4, SFG1, YOR343C, HAP5, SCP1, RPS12, GDH1, PHR1, ERR1, ATP15,
DIP5, YPL264C, FUM1, ATG41, CIN2, HSP82, PGC1, TPK2, OXR1, CUP9, OYE3, ATG29, SET6, RAD53, PXA1, POC4, ISU1, SPC29, RNY1, CAR1, INA17, ATP4, YPL077C, VPS28, ALD6,
LEE1, SKS1, RMI1, CIP1, RET3, ULA1, CIT3, PDH1, ICL2, REC8, MRX21, CMR3, YPR014C, YPR015C, ATH1, YOP1, CSR2, VMA13, MCM16, MAK3, NHP6A, YPR053C, FCY1, YPR063C, LTP1,
YPR078C, DIB1, RDS3, YTH1, ASN1, NCE102, SUE1, CUR1, RHO1, MRP2, DPB2, ATG13, QCR2, YPR196W, COX1, AI1, AI2, AI3, AI4, AI5_ALPHA, SNR86, ATP6, COB, BI2, BI3,
BI4, OLI1, COX2, BDH1, PEX22, ACS1, BOL3, BOL1, POP5, FRT2, SSA1, RFA1, SEN34, PRM9, YAT1, SFT2, ATP1, SCS22, MRP21, HOI1, SAS3, COR1, ECM13, ERD2, YBL029C-A,
LSM2, POP8, LDB7, HTA2, HTB2, ECM15, HHF1, HHT1, YBR013C, GAL10, POA1, ATP3, FIG1, GIP1, FMP23, RFS1, TSC3, ALG14, SLM4, UBC4, TEC1, SIP4, IML2, ICS3, SMC3,
YJL068C, IKS1, SDH9, LOH1, IRC18, MAD2, COQ21, EGO2, RDN25-2, YDR170W-A, LYS20, YDR524C-B, YER053C-A, MIN10, YGR109W-B, YGR109W-A, YGR204C-A, YGR240C-A, YHL015W-A, YHR007C-A, YHR022C-A, RDN5-6, YHR050W-A, RDN58-2, YIL082W-A,
DPI8, MCO6, LLP1, YLR156C-A, RDN37-2, LYS21, HSK3, YLR154C-H, YLR154C-G, YSF3, GIP2, CMC4, YNL284C-A, YNL042W-B, KSH1, YOL164W-A, YOL155W-A, YOL038C-A, MIP6, MCO10, COA2, LSR1, SPO24, 15S_RRNa, 21S_RRNa,
SNR33, SNR41, SNR43, SNR45, SNR48, SNR50, SNR51, SNR55, SNR57, SNR61, SNR68, SNR70, SUF2, SUS1, YGR161W-C, YHR214C-D, YLR159C-A, YNCO0019W, YNCM0027W, YNCN0009W, YNCL0007W, YNCG0032W, RNA170, SCR1, YDR524W-C,
YLR157W-D, ICR1, WIP1, MEO1, RDN5-1, MIN7, CMI8, YGL194C-A, DPM2, YJL077W-A, YLR146W-A, RDN58-1, RDN5-2, RDN5-3, RDN5-5, RDN25-1

RNA-seq analysis - WT vs TF Deletion (indirect evidence; Ponomarova 2017, PMID 28964698). Strain S90. Condition: Grown in CDM35 at 30 ºC and harvested at OD600 of 1. Transcription factor gene deletion. Genes negatively regulated (1016):
YAL065C, NHP6B, YBR096W, YMC2, YSA1, LYS2, TPS1, OPY1, AGP2, YBR137W, ATG42, ADH5, RTC2, YSW1, ICS2, YSY6, ARL1, SWD3, EHT1, YPC1, DER1, COS111, LDH1, YBR209W, ERV15,
SDS24, PDB1, OM14, DAD3, ARC40, THI2, DUT1, SRB6, TRS20, RIB5, SHG1, MIC12, MRPL37, SDH8, DPB3, MAL33, MAL31, GEX1, MIC10, KAR4, SPS22, LSB5, MXR2, FUS1, AGP1,
KCC4, LEU2, YCL001W-A, YCL001W-B, MRPL32, CIT2, PGK1, MAK31, HSP30, RIM1, TAH1, ERS1, FUB1, PTC6, FIG2, YCR090C, ADH7, SOR2, HXT15, THI13, AAD4, GUD1, OST4, HO, DTD1,
SHR3, MGT1, ASF2, RPL41A, GLT1, UGA3, CMR1, CRD1, ARF2, RPL41B, STF1, HNT1, EXP1, TMA17, PHO2, RAM1, YDL085C-A, MDH3, YET3, COX9, IDP1, STP4, GPD1, GPM2, ERP3,
YDL009C, APC11, ATP16, NHP10, TRP1, GAL3, YDR010C, PSF1, DAD1, ATG31, MIX14, LYS14, DET1, AIM7, SNF11, TPS2, RAD55, SHU2, TFB5, SSS1, GIS1, GRX3, TVP15, RUB1, KGD2,
CPR1, TAF10, SDH4, CSN9, SPC19, YDR209C, AHA1, HTB1, HTA1, COX20, YDR248C, CHL4, HSP78, PMP3, MTH1, MGP12, INM2, ATP5, HNT2, GIC2, IPK1, MCM21, DAD4, TIM11, SKP1,
HXT3, TRP4, CNL1, GGA1, SEM1, FRQ1, ATP17, LSM6, YRA1, COI1, NKP1, URH1, DIT1, STE14, DYN2, PPM1, PPZ2, RPS17B, GUK1, MFA1, SDC1, SPG3, PSP1, SDH7, EMI1,
EMI2, GRH1, FPR2, SNA2, QCR7, IRC4, YEL073C, DLD3, YEL067C, HPA3, SOM1, VMA8, FRD1, IES6, YEF1, UTR4, YEL025C, RIP1, TIM9, GLC3, GCN4, GIM4, FMP52, NTF2, BIM1,
SPC25, GPA2, PRO3, CHO1, CHZ1, YER034W, ERG28, SPO73, PIC2, HMF1, PET117, RGI1, TDA2, YOS1, SER3, SBH1, UBP9, SWI4, RPL23B, YER121W, YER138W-A, BUR6, ADK2, BMH1, PDA1,
YFL067W, DDI3, SNO3, SNZ3, THI5, AQY3, FMP32, CAF16, STE2, LPD1, SMX2, GNA1, MDJ1, YFL015C, SEC4, YPI1, MIC19, DCV1, AIP5, IGD1, YFR018C, PES4, HIS2, ECO1, RPL29,
YFR035C, KGD4, HXK1, COS12, YGL262W, YPS5, YGL258W-A, HXK2, HFM1, RMR1, PDE1, HAP2, SAP4, VID30, MTC3, BOL2, MIG2, SIP2, YGL204C, EMP24, YIP4, COX13, COX4, YRB30, YIP5,
RCK1, ARI1, AMS1, RRT6, YGL118C, MLC1, RPL28, TOS8, SPC105, MIY3, KXD1, PYC1, DUO1, PKP2, PRM8, ALG13, MIG1, YGL034C, HOP2, AGA2, PMC1, COG7, RPN14, ERG26, STF2,
NMA2, VMA7, RPS25A, IMO32, GSC2, YGR050C, MCO32, SPR3, SPT4, YGR067C, ROM1, VMA21, SHY1, MEP1, YGR130C, YGR153W, RTS3, CBP4, OKP1, RNR4, QCR9, BUB1, TDH3, XKS1, YCH1,
TDA10, MVB12, CIR1, BNS1, YHB1, PEX21, MPC3, CPD1, FOL2, RTT102, BIO2, IMA1, MAL11, VMR1, SBP1, GOS1, WSC4, SNF6, SPO11, AIM17, QCR10, TIM10, RPL27A, YSC84, ARG4,
PIH1, VMA10, SRB2, DOG1, COX6, YHR054C, VMA22, HTD2, TRA1, ERP5, LSM12, SPO16, YAP1801, MPC2, SOL3, CDC23, CTR2, ROF1, STB5, YHR180W, GND1, SSP1, PFS1, YHR210C, YIL165C,
NIT1, GUT2, TPM2, KGD1, AYR1, RPI1, SDP1, HOS4, COX5B, PFK26, XBP1, SGA1, FMC1, AIM19, ARC15, PRM2, EMC5, IRR1, VID28, SNL1, BAR1, YIL014C-A, PDR11, EST3, URM1,
IST3, VLD1, YIR016W, DAL2, DCG1, DAL3, LYS1, YPS6, YIR042C, IMA4, HXT9, YJL218W, REE1, HXT8, RPL39, PFD1, RFA3, QCR8, TPK1, FMP33, INO1, ROQ1, YAK1, RPB4, ASF1,
RNR2, PRE3, SAG1, APL1, POL31, MHO1, CAL4, PEX39, LSM8, MDE1, RBH2, PET191, ANB1, CYC1, APS2, OPI3, MOG1, TMH11, STE18, EMC2, RPL43B, CPA2, YMR1, JHD2, ATP2,
TIM8, HOM6, YJR146W, PGU1, AAD10, THI11, HXT16, SOR1, MPH3, SRY1, STE6, ACP1, CNB1, PXA2, NNK1, YKL162C, KDX1, ELF1, GPM1, SDH1, SDH3, CMC1, SRP21, VPH2, RAD27,
HAP4, SLD2, APE1, YKL102C, MDH1, HOT13, YKL069W, YNK1, YET1, YKL063C, MSN4, BLI1, TOA2, TMA19, PRI2, AIM26, YKL033W-A, SKA1, ATP7, ARC19, SFT1, VPS51, SPC34, RPS21A, GLG1,
OAF3, GPT2, BET3, AIM29, YKR075C, MSA2, DAD2, UBP11, SIR1, GEX2, YLL053C, AQY2, COF1, LDB18, SDH2, FRA1, SSA2, EMC6, SSK1, LOT6, IZH3, SMF3, YLR036C, COX12, TRX1,
MLO50, EMA19, OSW2, XYL2, BOS1, SRL2, YLR112W, SRN2, TIS11, RKM5, GID11, PCD1, YLR152C, RNH203, ASP3-1, ASP3-2, ASP3-3, YLR159W, ASP3-4, YLR162W, SHH4, APS1, YLR177W, HMX1, TUB4,
COA4, ECM22, BNA5, ERF2, SYM1, HSP60, VPS63, TMA7, NEJ1, PDR8, RSO55, PUT7, RPS30A, COQ11, EXG1, HRI1, ACO1, ATG39, SPH1, NKP2, RPL38, YLR326W, TMA10, YLR345W, DIC1,
NIT3, TAL1, ARC18, RPS29A, COX8, BLS1, VPS36, DIF1, CAR2, LSM3, YLR456W, COX14, YML122C, NDI1, COQ5, CUE4, TSL1, RPM2, YML083C, ATP18, CFF1, HUG1, YML053C, PRM6, RCF1,
RPS18B, ERV25, YPT7, AIM34, ERG5, PEX9, CSI1, YMR027W, FAR8, EIS1, IMP2, ARG80, CSM3, STB2, AAC1, SEN15, ABF2, IRC21, SDD2, PDS5, ISF1, ADH3, YMR084W, YMR085W, PDL32,
YMR099C, SRT1, YMR103C, YPK2, HFD1, REC114, GID8, IMP1, CVM1, FPY1, HSC82, ICY1, INP1, YMR206W, ERG12, FUS2, TAF9, CUS1, YHM2, COA6, HOR7, MLO1, COX7, YMR262W, SCS7,
YKU70, TDA1, GOT1, HER2, LIP1, UBP15, GLC8, YMR315W, YMR321C, DDI2, SNO2, SNZ2, THI12, RFA2, ZIM17, BXI1, YPT11, CUS2, HCH1, PRM1, CAF120, GOR1, SEC2, ALP1, IST1,
POL2, ATX1, SIP3, SLA2, ATG2, CNM67, SSU72, RHO5, FMP41, GIM3, PGA2, ALF1, LSM7, MFA2, MPF1, YNL143C, FPR1, TEP1, LEU4, OCA1, YNL092W, RHO2, PMS1, TPM1, APJ1,
LAT1, GPI15, HHT2, HHF2, SPO1, SIS1, LST8, CIT1, ATO2, HUB1, SOL1, ARC35, MRPS12, AGA1, LYS9, BIO5, BIO3, YNR068C, BSC5, YNR071C, HXT17, AAD15, YOL160W, YOL159C-A, IMA2,
HPF1, DCP1, PEX11, PSF3, RIB4, MED7, GAS4, VPS68, MDH2, RRI2, PTH4, ZEO1, INO4, DUF1, MHF1, ATG19, ATP19, AIM39, DDR2, RRT8, MIM1, ESC8, HTZ1, RPB11, YSP3,
YOR019W, HSP10, STI1, TOM6, VHS3, YOR062C, CYT1, GYP1, CDC21, UFE1, RPS7A, YOR097C, OST2, YOR111W, TRS33, PFY1, CAT5, ORT1, YOR131C, SIA1, LSC1, PNS1, RPS28A, MPC54, SYC1,
DCI1, SER1, AIM41, MCT1, DSC3, NAT5, HNT3, RPN8, RBL2, TPO4, FSH3, HUA2, RDL1, YOR289W, MBF1, SPS4, SFG1, YOR343C, HAP5, SCP1, RPS12, GDH1, PHR1, ERR1, ATP15,
DIP5, YPL264C, FUM1, ATG41, CIN2, HSP82, PGC1, TPK2, OXR1, CUP9, OYE3, ATG29, SET6, RAD53, PXA1, POC4, ISU1, SPC29, RNY1, CAR1, INA17, ATP4, YPL077C, VPS28, ALD6,
LEE1, SKS1, RMI1, CIP1, RET3, ULA1, CIT3, PDH1, ICL2, REC8, MRX21, CMR3, YPR014C, YPR015C, ATH1, YOP1, CSR2, VMA13, MCM16, MAK3, NHP6A, YPR053C, FCY1, YPR063C, LTP1,
YPR078C, DIB1, RDS3, YTH1, ASN1, NCE102, SUE1, CUR1, RHO1, MRP2, DPB2, ATG13, QCR2, YPR196W, COX1, AI1, AI2, AI3, AI4, AI5_ALPHA, SNR86, ATP6, COB, BI2, BI3,
BI4, OLI1, COX2, BDH1, PEX22, ACS1, BOL3, BOL1, POP5, FRT2, SSA1, RFA1, SEN34, PRM9, YAT1, SFT2, ATP1, SCS22, MRP21, HOI1, SAS3, COR1, ECM13, ERD2, YBL029C-A,
LSM2, POP8, LDB7, HTA2, HTB2, ECM15, HHF1, HHT1, YBR013C, GAL10, POA1, ATP3, FIG1, GIP1, FMP23, RFS1, TSC3, ALG14, SLM4, UBC4, TEC1, SIP4, IML2, ICS3, SMC3,
YJL068C, IKS1, SDH9, LOH1, IRC18, MAD2, COQ21, EGO2, RDN25-2, YDR170W-A, LYS20, YDR524C-B, YER053C-A, MIN10, YGR109W-B, YGR109W-A, YGR204C-A, YGR240C-A, YHL015W-A, YHR007C-A, YHR022C-A, RDN5-6, YHR050W-A, RDN58-2, YIL082W-A,
DPI8, MCO6, LLP1, YLR156C-A, RDN37-2, LYS21, HSK3, YLR154C-H, YLR154C-G, YSF3, GIP2, CMC4, YNL284C-A, YNL042W-B, KSH1, YOL164W-A, YOL155W-A, YOL038C-A, MIP6, MCO10, COA2, LSR1, SPO24, 15S_RRNa, 21S_RRNa,
SNR33, SNR41, SNR43, SNR45, SNR48, SNR50, SNR51, SNR55, SNR57, SNR61, SNR68, SNR70, SUF2, SUS1, YGR161W-C, YHR214C-D, YLR159C-A, YNCO0019W, YNCM0027W, YNCN0009W, YNCL0007W, YNCG0032W, RNA170, SCR1, YDR524W-C,
YLR157W-D, ICR1, WIP1, MEO1, RDN5-1, MIN7, CMI8, YGL194C-A, DPM2, YJL077W-A, YLR146W-A, RDN58-1, RDN5-2, RDN5-3, RDN5-5, RDN25-1

RNA-seq analysis - WT vs TF Deletion (indirect evidence; Ponomarova 2017, PMID 28964698). Strain S90. Condition: Second acidic phase (day 21): Giant colonies grown on GM solid agar (1% yeast extract, 3% glycerol, 2% agar, 30 mM CaCl2) at room temperature; colonies harvested at day 21, corresponding to the second acidic phase. Genes positively regulated (947):
PHO3, PHO5, PBY1, MUD1, BMT2, MAK5, SPP381, CNS1, AMN1, EXO5, NPL4, SMY2, ECM31, PCH2, RIM2, TAF5, AAG1, ERT1, ENP1, RGD1, REI1, SLM6, EFM2, DUG2, SSH1,
APE3, YBR287W, SUL1, PHO89, CHA1, SPB1, EMC1, MGR1, PDI1, ATG22, SRO9, GFD2, RRP7, NFS1, SAT4, PMP1, FEN2, SYP1, RRP43, PHO87, BUD23, CTR86, PWP2, RSA4, SSK22,
GIT1, SSB1, SHS1, GDH2, HEM3, ACK1, TRM8, NUS1, PCL9, NRP1, SAS10, RPC53, NOP14, RPN5, CCT4, RPO21, SNA4, UBP1, CYK3, TRM3, POL3, RPN6, ASM4, LUC7, BRE1,
SYO1, TSR1, PSA1, NAT1, PRM7, BSC1, PUS9, DBP10, TSC13, NOP1, RPT2, SOK1, KCS1, GCV1, FAL1, SES1, EHD3, VMS1, PST1, EMC10, YOS9, MAK21, RRG1, DOA4, IPT1,
PDC2, RRP8, VTC5, RLI1, DNF2, ARX1, ALT2, TMA64, VBA4, TRM1, MTC5, YCF1, SAN1, GIR2, SSY1, ACL4, TRM82, SUP35, SCC2, ATC1, UPS3, CCT6, SLY1, MSS116, REF2,
RKM2, MSC2, EBS1, TCP1, YDR222W, CRF1, SIR4, PCF11, RTN1, YDR239C, SNU56, PRP28, HEL2, DON1, PHM6, DPL1, BFR2, PRO1, SWA2, UTP4, SWR1, YDR338C, SVF1, YPS7, TRR1,
ESF1, KEI1, ARO10, EFT2, RPT3, SXM1, UTP5, HPT1, SIZ1, ERD1, HKR1, SIP1, RPN9, CYM1, NPL3, LRS4, UTP6, STP1, TRS31, SNF1, PHO8, KRE2, IZH1, PUF6, SPS1,
AGE1, RBA50, POL5, MAK10, GLY1, GTA1, GDA1, UTR2, ANP1, SPF1, GEA2, URA3, MNN1, NOP16, YND1, NUG1, PRP22, AFG3, ISC1, RPN3, GCD11, ARB1, FCY2, FCY22, ARG56,
VTC1, MRX1, UTP7, DOT6, KAP123, TMN3, BOI2, SHO1, DSE1, RSP5, LCP5, SAK1, EMP65, UBP5, SPT15, UBP3, OXA1, CHD1, PAB1, RAD3, YER187W, ALR2, EMP47, FET5, RPL22B,
BST1, EPL1, BUD27, VTC2, SPB4, DEG1, NIC96, GCN20, CSS2, ATG18, RRT5, DUG1, RMD8, ZRT1, RTF1, CSE1, ADE57, SDT1, SKI8, CDC55, TPN1, TOS3, MPT5, YGL176C, NUP49,
ROK1, SPO74, SUA5, INO80, TIP20, GPI10, YGL140C, FLC3, SOH1, MON1, NAB2, COQ8, SLD3, NSA1, LSG1, NUP145, LIF1, SCY1, DBP3, HNM1, MRH4, SDS23, OLE1, RPT6, HEM2,
YGL039W, OCH1, SCW11, KAP122, PUF4, PMA1, SWC4, PEX31, ECT1, MSB2, YGR035C, CAX4, KSS1, YGR054W, MUP1, RSC1, ADE6, PAC10, YGR079W, SLX9, GCD2, NNF2, UTP22, DRN1, YGR117C,
YGR126W, UTP8, ENP2, CCM1, CYS4, MTR3, TIF4631, TRS65, RBG2, ATF2, HGH1, CRH1, HIP1, SNG1, YPP1, ELP2, YGR210C, ZPR1, RTA1, CRM1, SMI1, PHO81, SDA1, RAD2, MES1,
PXR1, YOR1, COS6, CBP2, RPL8A, ECM29, YHL017W, OTU2, YHL012W, YHL008C, STE20, DIA4, YHR020W, RPN1, ERC1, BRL1, NCP1, YHK8, CIC1, CPR2, SSF1, TRM5, OSH3, IPI1, SBE22,
MSH1, FUR1, SPL2, ARO9, YHR140W, DSE2, CRP1, MTC6, DNA2, DBP8, NMD3, OYE2, RGD3, KOG1, UTP9, RIX1, RPN10, SMN1, MNL1, SCH9, SKN7, PHO12, IMD2, ESL1, PAN6,
SSL2, CCT2, TMA108, ASG1, RRT14, QDR2, SEC24, SHQ1, DPH1, BMT5, UTP25, ICE2, KTR7, SDS3, RPN2, SPO22, DFG10, NEO1, GVP36, NOT3, SSM4, TIM44, HIS6, FAF1, MNT3,
FAA3, EPS1, PAN1, YVH1, PAU1, OPT1, PHO90, ELO1, HAL5, JJJ2, HSP150, VPS35, RPA34, YUR1, MRS3, TRK1, GCD14, PHO86, CCT7, UTP10, GSH1, LSB6, SAP185, BCK1, RRN7,
CCT3, VTC4, NOP9, CCT8, MRX12, SUI2, YJR015W, URB2, HIT1, CBF1, RFC2, LIA1, NPA3, GRR1, FIP1, TDA4, YJR124C, VPS70, HMS2, FRE2, COS9, URA1, UBA1, ADD66, LOS1,
EAP1, DPH2, SPE1, FAS1, ZRT3, TPO5, SNU114, TPK3, PIR1, CTK1, RRN3, RRP14, TEF4, DHR2, PSG1, MUD2, NUP120, DEF1, ASK1, SFK1, ANR2, MAE1, TCD2, PAN3, SWD2,
UFD4, MRT4, AUR1, YKR005C, DBP7, RPC37, UIP5, TRK2, YSR3, TRM2, UTP30, KTR2, DRE2, TRZ1, MTD1, RPF2, NUP133, SRP40, PCK1, BAS1, PAU18, YLL054C, YBT1, PRP19, GRC3,
RIX7, ISA1, BPT1, SOF1, DRS1, NOC3, CMS1, RLP24, PPR1, BRE2, POM34, YEH2, SDO1, FRE8, IES3, SHM2, FRS1, BMT6, PER33, PET309, RGR1, RFU1, BUD20, FMP25, EMP70,
KIN2, ICT1, MSL5, DIP2, ZRT2, SLS1, DPH6, CBF5, RFX1, SKG3, PWP1, HRD3, CDC123, RSA3, UTP13, IFH1, BUR2, THI7, CSC1, GPN3, MAP1, RCK2, YEF3, HAP1, DBP9,
YSH1, CTS1, YLR287C, GCD7, NMA1, NUP2, SGD1, VRP1, RPP0, FKS1, KAP95, CSR1, IKI3, REH1, STE23, AFG2, DUS3, UTP21, VIP1, INA1, YLR419W, MAG2, IMD3, ECM7, RPL6B,
FPR4, HMG2, LEU3, YML131W, ERO1, ERG13, PGA3, PHO84, GTR1, ATR1, TAF8, SEC65, NUP188, YML096W, UTP14, UFO1, ALO1, DUS1, FPR3, IMD4, RRN11, AMD1, SRC1, RAD52, NDC1,
TSA1, YML6, NSE5, YML018C, PPZ1, SPT5, YAP1, GIS4, TAF4, PLB2, CLU1, BUD22, MRPL3, ARP9, MCM1, ERB1, AEP1, UBX4, SEC14, NAM7, SEG1, YTA12, NPL6, UTP15, SNZ1,
SPG4, ASC1, ADE17, STO1, ECM16, POM152, RRB1, GAT2, NDE1, LDO45, LDO16, RTP1, GCV2, TOM40, DML1, EFR3, SCJ1, GUA1, FSH2, UBP8, RRP5, RNH1, DFG5, RNT1, ZRC1,
FAA4, RKR1, TRM732, RSN1, NGL2, HSH155, HAS1, LCB1, ATM1, PSE1, NIP1, UPA2, TGL3, EGT2, LEM3, KRE1, EMW1, TRF5, MRX6, PUS4, CAF40, BOR1, ORC5, RTC4, MRPL17,
NRD1, RPA49, KEX2, POP1, ALG9, PPN2, RAP1, MER1, SPS19, SRP1, UBP10, IPI3, NOP13, RIA1, KRE33, NAF1, NMA111, TOM70, NCS2, DBP2, RPS7B, YNL095C, TCB2, MKT1, IMP4,
SUN4, AQR1, GCD10, NOP2, YNL058C, VAC7, MSG5, SLM2, KTR5, EFM6, FAP1, RCM1, YNL018C, RLP7, DOM34, PRP2, URK1, PHO91, ACC1, ARE2, ALG12, ABZ1, DBP6, ZRG17, YNR048W,
NOG2, ESF2, YNR061C, YNR066C, DSE4, COS10, PAU6, ZPS1, NOP8, PPM2, ARG8, RTC1, ALR1, TRM13, TRM11, SMF1, PAP2, WSC3, NDJ1, IZH4, SDD3, HAL9, REX4, YOL075C, HST1,
RTG1, RIB2, CRT10, NOP12, YOL036W, SIL1, YAP7, DIS3, PLB3, CSI2, TOP1, IZH2, PHO80, RRP6, YOR008C-A, TIR4, RAT1, TMA46, ARF3, RKI1, NUP1, RAS1, VAM3, RGS2, LEU9,
INP53, RPO31, RTC5, RIO1, ADE2, EFT1, SFL1, RPB2, PDR5, SLP1, MTR10, SWT1, GLN4, ALE1, HEM15, LAS17, MSB1, LIP5, MCA1, DED1, GEP3, NOC2, RET1, NPT1, MGM1,
RFC1, KIN4, HES1, ABP140, RPT4, GCD1, VPH1, YTM1, SNU66, NOP58, MRS2, ALA1, KRE5, RPA43, RPA190, YOR342C, CIN1, VTS1, PDE2, PRT1, ATF1, FIT3, PAU22, KEL3, THI21,
RBD2, YPL245W, SRP68, IQG1, RVB2, ALG5, NEW1, BMS1, PUS1, SRP72, TYW1, YIG1, NAB3, RTT10, TCO89, SPT14, MEX67, SVS1, CDC60, TGS1, NOP53, NAN1, KAP120, TFB2, ELP4,
EEB1, NOG1, GLR1, ELP3, RPS9A, YPL068C, TIM50, MNN9, NOP4, TRM44, MET12, VTC3, RRP12, RQC2, SUT2, RPA135, TIF6, SDD4, ARO7, MED1, NOT5, ISR1, RPC40, MRD1, ALE2,
YLH47, SPN1, RRP9, NOC4, TPO3, KRE6, JIP5, PZF1, RPC82, SGE1, AIM2, PTA1, RBG1, FUN12, MYO4, DRS2, MAK16, FUN30, DEP1, NUP60, CDC15, PHO11, YBL081W, NUP170, AST1,
UBP13, TOD6, FUI1, URA7, NCL1, RFT1, RRN6, SCT1, HIR1, UTP20, FLR1, KAP104, CHS3, OLA1, HMT1, CST26, PRP6, UBP14, TAT1, PFF1, RPG1, MIS1, KHA1, TRL1, SCP160,
PRY3, NET1, UTP18, NUP82, ZAP1, TIM54, MTR4, NSP1, HCA4, TYC1, YFL002W-A, YGL188C-A, SNR18, YNR075C-A, YOR343W-B, SNR24, SNR38, SNR39, SNR44, SNR54, SNR59, YDR261W-B

RNA-seq analysis - WT vs TF Deletion (indirect evidence; Ponomarova 2017, PMID 28964698). Strain S90. Condition: Grown in CDM35 at 30 ºC and harvested at OD600 of 1. Transcription factor gene deletion. Genes positively regulated (947):
PHO3, PHO5, PBY1, MUD1, BMT2, MAK5, SPP381, CNS1, AMN1, EXO5, NPL4, SMY2, ECM31, PCH2, RIM2, TAF5, AAG1, ERT1, ENP1, RGD1, REI1, SLM6, EFM2, DUG2, SSH1,
APE3, YBR287W, SUL1, PHO89, CHA1, SPB1, EMC1, MGR1, PDI1, ATG22, SRO9, GFD2, RRP7, NFS1, SAT4, PMP1, FEN2, SYP1, RRP43, PHO87, BUD23, CTR86, PWP2, RSA4, SSK22,
GIT1, SSB1, SHS1, GDH2, HEM3, ACK1, TRM8, NUS1, PCL9, NRP1, SAS10, RPC53, NOP14, RPN5, CCT4, RPO21, SNA4, UBP1, CYK3, TRM3, POL3, RPN6, ASM4, LUC7, BRE1,
SYO1, TSR1, PSA1, NAT1, PRM7, BSC1, PUS9, DBP10, TSC13, NOP1, RPT2, SOK1, KCS1, GCV1, FAL1, SES1, EHD3, VMS1, PST1, EMC10, YOS9, MAK21, RRG1, DOA4, IPT1,
PDC2, RRP8, VTC5, RLI1, DNF2, ARX1, ALT2, TMA64, VBA4, TRM1, MTC5, YCF1, SAN1, GIR2, SSY1, ACL4, TRM82, SUP35, SCC2, ATC1, UPS3, CCT6, SLY1, MSS116, REF2,
RKM2, MSC2, EBS1, TCP1, YDR222W, CRF1, SIR4, PCF11, RTN1, YDR239C, SNU56, PRP28, HEL2, DON1, PHM6, DPL1, BFR2, PRO1, SWA2, UTP4, SWR1, YDR338C, SVF1, YPS7, TRR1,
ESF1, KEI1, ARO10, EFT2, RPT3, SXM1, UTP5, HPT1, SIZ1, ERD1, HKR1, SIP1, RPN9, CYM1, NPL3, LRS4, UTP6, STP1, TRS31, SNF1, PHO8, KRE2, IZH1, PUF6, SPS1,
AGE1, RBA50, POL5, MAK10, GLY1, GTA1, GDA1, UTR2, ANP1, SPF1, GEA2, URA3, MNN1, NOP16, YND1, NUG1, PRP22, AFG3, ISC1, RPN3, GCD11, ARB1, FCY2, FCY22, ARG56,
VTC1, MRX1, UTP7, DOT6, KAP123, TMN3, BOI2, SHO1, DSE1, RSP5, LCP5, SAK1, EMP65, UBP5, SPT15, UBP3, OXA1, CHD1, PAB1, RAD3, YER187W, ALR2, EMP47, FET5, RPL22B,
BST1, EPL1, BUD27, VTC2, SPB4, DEG1, NIC96, GCN20, CSS2, ATG18, RRT5, DUG1, RMD8, ZRT1, RTF1, CSE1, ADE57, SDT1, SKI8, CDC55, TPN1, TOS3, MPT5, YGL176C, NUP49,
ROK1, SPO74, SUA5, INO80, TIP20, GPI10, YGL140C, FLC3, SOH1, MON1, NAB2, COQ8, SLD3, NSA1, LSG1, NUP145, LIF1, SCY1, DBP3, HNM1, MRH4, SDS23, OLE1, RPT6, HEM2,
YGL039W, OCH1, SCW11, KAP122, PUF4, PMA1, SWC4, PEX31, ECT1, MSB2, YGR035C, CAX4, KSS1, YGR054W, MUP1, RSC1, ADE6, PAC10, YGR079W, SLX9, GCD2, NNF2, UTP22, DRN1, YGR117C,
YGR126W, UTP8, ENP2, CCM1, CYS4, MTR3, TIF4631, TRS65, RBG2, ATF2, HGH1, CRH1, HIP1, SNG1, YPP1, ELP2, YGR210C, ZPR1, RTA1, CRM1, SMI1, PHO81, SDA1, RAD2, MES1,
PXR1, YOR1, COS6, CBP2, RPL8A, ECM29, YHL017W, OTU2, YHL012W, YHL008C, STE20, DIA4, YHR020W, RPN1, ERC1, BRL1, NCP1, YHK8, CIC1, CPR2, SSF1, TRM5, OSH3, IPI1, SBE22,
MSH1, FUR1, SPL2, ARO9, YHR140W, DSE2, CRP1, MTC6, DNA2, DBP8, NMD3, OYE2, RGD3, KOG1, UTP9, RIX1, RPN10, SMN1, MNL1, SCH9, SKN7, PHO12, IMD2, ESL1, PAN6,
SSL2, CCT2, TMA108, ASG1, RRT14, QDR2, SEC24, SHQ1, DPH1, BMT5, UTP25, ICE2, KTR7, SDS3, RPN2, SPO22, DFG10, NEO1, GVP36, NOT3, SSM4, TIM44, HIS6, FAF1, MNT3,
FAA3, EPS1, PAN1, YVH1, PAU1, OPT1, PHO90, ELO1, HAL5, JJJ2, HSP150, VPS35, RPA34, YUR1, MRS3, TRK1, GCD14, PHO86, CCT7, UTP10, GSH1, LSB6, SAP185, BCK1, RRN7,
CCT3, VTC4, NOP9, CCT8, MRX12, SUI2, YJR015W, URB2, HIT1, CBF1, RFC2, LIA1, NPA3, GRR1, FIP1, TDA4, YJR124C, VPS70, HMS2, FRE2, COS9, URA1, UBA1, ADD66, LOS1,
EAP1, DPH2, SPE1, FAS1, ZRT3, TPO5, SNU114, TPK3, PIR1, CTK1, RRN3, RRP14, TEF4, DHR2, PSG1, MUD2, NUP120, DEF1, ASK1, SFK1, ANR2, MAE1, TCD2, PAN3, SWD2,
UFD4, MRT4, AUR1, YKR005C, DBP7, RPC37, UIP5, TRK2, YSR3, TRM2, UTP30, KTR2, DRE2, TRZ1, MTD1, RPF2, NUP133, SRP40, PCK1, BAS1, PAU18, YLL054C, YBT1, PRP19, GRC3,
RIX7, ISA1, BPT1, SOF1, DRS1, NOC3, CMS1, RLP24, PPR1, BRE2, POM34, YEH2, SDO1, FRE8, IES3, SHM2, FRS1, BMT6, PER33, PET309, RGR1, RFU1, BUD20, FMP25, EMP70,
KIN2, ICT1, MSL5, DIP2, ZRT2, SLS1, DPH6, CBF5, RFX1, SKG3, PWP1, HRD3, CDC123, RSA3, UTP13, IFH1, BUR2, THI7, CSC1, GPN3, MAP1, RCK2, YEF3, HAP1, DBP9,
YSH1, CTS1, YLR287C, GCD7, NMA1, NUP2, SGD1, VRP1, RPP0, FKS1, KAP95, CSR1, IKI3, REH1, STE23, AFG2, DUS3, UTP21, VIP1, INA1, YLR419W, MAG2, IMD3, ECM7, RPL6B,
FPR4, HMG2, LEU3, YML131W, ERO1, ERG13, PGA3, PHO84, GTR1, ATR1, TAF8, SEC65, NUP188, YML096W, UTP14, UFO1, ALO1, DUS1, FPR3, IMD4, RRN11, AMD1, SRC1, RAD52, NDC1,
TSA1, YML6, NSE5, YML018C, PPZ1, SPT5, YAP1, GIS4, TAF4, PLB2, CLU1, BUD22, MRPL3, ARP9, MCM1, ERB1, AEP1, UBX4, SEC14, NAM7, SEG1, YTA12, NPL6, UTP15, SNZ1,
SPG4, ASC1, ADE17, STO1, ECM16, POM152, RRB1, GAT2, NDE1, LDO45, LDO16, RTP1, GCV2, TOM40, DML1, EFR3, SCJ1, GUA1, FSH2, UBP8, RRP5, RNH1, DFG5, RNT1, ZRC1,
FAA4, RKR1, TRM732, RSN1, NGL2, HSH155, HAS1, LCB1, ATM1, PSE1, NIP1, UPA2, TGL3, EGT2, LEM3, KRE1, EMW1, TRF5, MRX6, PUS4, CAF40, BOR1, ORC5, RTC4, MRPL17,
NRD1, RPA49, KEX2, POP1, ALG9, PPN2, RAP1, MER1, SPS19, SRP1, UBP10, IPI3, NOP13, RIA1, KRE33, NAF1, NMA111, TOM70, NCS2, DBP2, RPS7B, YNL095C, TCB2, MKT1, IMP4,
SUN4, AQR1, GCD10, NOP2, YNL058C, VAC7, MSG5, SLM2, KTR5, EFM6, FAP1, RCM1, YNL018C, RLP7, DOM34, PRP2, URK1, PHO91, ACC1, ARE2, ALG12, ABZ1, DBP6, ZRG17, YNR048W,
NOG2, ESF2, YNR061C, YNR066C, DSE4, COS10, PAU6, ZPS1, NOP8, PPM2, ARG8, RTC1, ALR1, TRM13, TRM11, SMF1, PAP2, WSC3, NDJ1, IZH4, SDD3, HAL9, REX4, YOL075C, HST1,
RTG1, RIB2, CRT10, NOP12, YOL036W, SIL1, YAP7, DIS3, PLB3, CSI2, TOP1, IZH2, PHO80, RRP6, YOR008C-A, TIR4, RAT1, TMA46, ARF3, RKI1, NUP1, RAS1, VAM3, RGS2, LEU9,
INP53, RPO31, RTC5, RIO1, ADE2, EFT1, SFL1, RPB2, PDR5, SLP1, MTR10, SWT1, GLN4, ALE1, HEM15, LAS17, MSB1, LIP5, MCA1, DED1, GEP3, NOC2, RET1, NPT1, MGM1,
RFC1, KIN4, HES1, ABP140, RPT4, GCD1, VPH1, YTM1, SNU66, NOP58, MRS2, ALA1, KRE5, RPA43, RPA190, YOR342C, CIN1, VTS1, PDE2, PRT1, ATF1, FIT3, PAU22, KEL3, THI21,
RBD2, YPL245W, SRP68, IQG1, RVB2, ALG5, NEW1, BMS1, PUS1, SRP72, TYW1, YIG1, NAB3, RTT10, TCO89, SPT14, MEX67, SVS1, CDC60, TGS1, NOP53, NAN1, KAP120, TFB2, ELP4,
EEB1, NOG1, GLR1, ELP3, RPS9A, YPL068C, TIM50, MNN9, NOP4, TRM44, MET12, VTC3, RRP12, RQC2, SUT2, RPA135, TIF6, SDD4, ARO7, MED1, NOT5, ISR1, RPC40, MRD1, ALE2,
YLH47, SPN1, RRP9, NOC4, TPO3, KRE6, JIP5, PZF1, RPC82, SGE1, AIM2, PTA1, RBG1, FUN12, MYO4, DRS2, MAK16, FUN30, DEP1, NUP60, CDC15, PHO11, YBL081W, NUP170, AST1,
UBP13, TOD6, FUI1, URA7, NCL1, RFT1, RRN6, SCT1, HIR1, UTP20, FLR1, KAP104, CHS3, OLA1, HMT1, CST26, PRP6, UBP14, TAT1, PFF1, RPG1, MIS1, KHA1, TRL1, SCP160,
PRY3, NET1, UTP18, NUP82, ZAP1, TIM54, MTR4, NSP1, HCA4, TYC1, YFL002W-A, YGL188C-A, SNR18, YNR075C-A, YOR343W-B, SNR24, SNR38, SNR39, SNR44, SNR54, SNR59, YDR261W-B
